EC 5.3.2.6: 2-hydroxymuconate tautomerase (BRENDA) (part 2 of 2)
Reaction: (2Z,4E)-2-hydroxyhexa-2,4-dienedioate = (3E)-2-oxohex-3-enedioate

Whitman, C.; Hajipour, G.; Watson, R.; Johnson Jr., W.; Bembenek, M.; Stolowich, N. Stereospecific ketonization of 2-hydroxymuconate by 4-oxalocrotonate tautomerase and 5-(carboxymethyl)-2-hydroxymuconate isomerase (1992), J. Am. Chem. Soc., 114, 10104-10110.
Organisms: Escherichia coli, Escherichia coli C, Pseudomonas putida, Pseudomonas putida mt-2 / ATCC 33015 / DSM 3931 / NCIB 12182 / NCIMB 12182
Substrates and products: 2-hydroxymuconate -> 2-oxo-3-(E)-hexenedioate (stereospecific ketonization) [Pseudomonas putida, Pseudomonas putida mt-2 / ATCC 33015 / DSM 3931 / NCIB 12182 / NCIMB 12182]; 2-hydroxymuconate -> 2-oxo-3-(E)-hexenedioate (stereospecific ketonization, a reaction of EC 5.3.2.6, is also catalyzed by 5-(carboxymethyl)-2-hydroxymuconate isomerase, EC 5.3.3.10) [Escherichia coli, Escherichia coli C]
Function: evolution (mechanism and the evolution of 4-oxalocrotonate tautomerase, and 5-(carboxymethyl)-2-hydroxymuconate isomerase, EC 5.3.3.10, and their respective pathways, overview) [Pseudomonas putida]; evolution (mechanism and the evolution of 4-oxalocrotonate tautomerase, EC 5.3.2.6, and 5-(carboxymethyl)-2-hydroxymuconate isomerase and their respective pathways, overview) [Escherichia coli]; metabolism (in the catechol meta-fission pathway elaborated by Pseudomonas putida mt-2 ketonization of 2-hydroxymuconate by 4-oxalocrotonate tautomerase generates the alpha,beta-unsaturated ketone 2-oxo-3-(E)-hexenedioate, which undergoes decarboxylation and further processing to intermediates in the Krebs cycle) [Pseudomonas putida]; metabolism (in the homoprotocatechuate pathway elaborated by Escherichia coli C ketonization of 5-(carboxymethyl)-2-hydroxymuconate by 5-(carboxymethyl)-2-hydroxymuconate isomerase generates the alpha,beta-unsaturated ketone, which undergoes decarboxylation and further processing to intermediates in the Krebs cycle) [Escherichia coli]
Subunits: x * 14000, 5-(carboxymethyl)-2-hydroxymuconate isomerase, SDS-PAGE [Escherichia coli]; x * 3600, 4-oxalocrotonate tautomerase, SDS-PAGE [Pseudomonas putida]
Molecular weight: 14000 Da (x * 14000, 5-(carboxymethyl)-2-hydroxymuconate isomerase, SDS-PAGE) [Escherichia coli]
pH optimum: 7.3 (assay at) [Escherichia coli, Pseudomonas putida]
Temperature optimum: 30 °C (assay at) [Escherichia coli, Pseudomonas putida]
Purification: native enzyme from Escherichia coli strain C by ammonium sulfate fractionation, gel filtration, anion exchange chromatography, ultrafiltration, ammoniums ulfate fractionation, and hydrophobic interaction chromatography, followed by gel filtration [Escherichia coli]
Names used: 4-OT [Pseudomonas putida]; 4-oxalocrotonate tautomerase [Pseudomonas putida]

Fitzgerald, M.; Chernushevich, I.; Standing, K.; Kent, S.; Whitman, C. Total chemical synthesis and catalytic properties of the enzyme enantiomers L- and D-4-oxalocrotonate tautomerase (1995), J. Am. Chem. Soc., 117, 11075-11080.
Organisms: Pseudomonas putida, Pseudomonas putida mt-2 / ATCC 33015 / DSM 3931 / NCIB 12182 / NCIMB 12182
Natural substrates and products: 2-oxo-4(E)-hexenedioate -> 2-oxo-3(E)-hexenedioate (1,3-allylic isomerization) [Pseudomonas putida, Pseudomonas putida mt-2 / ATCC 33015 / DSM 3931 / NCIB 12182 / NCIMB 12182]
Substrates and products: the achiral substrate 2-hydroxymuconate is processed with equal efficiency by either the D- or the L-enzyme, stereochemical analysis of the D-4OT-catalyzed reaction, overviewn [Pseudomonas putida, Pseudomonas putida mt-2 / ATCC 33015 / DSM 3931 / NCIB 12182 / NCIMB 12182]
KM: 0.09 mM for 2-oxo-4(E)-hexenedioate (D-4OT enantiomer, pH 7.3, 30°C) [Pseudomonas putida]; 0.103 mM for 2-oxo-4(E)-hexenedioate (L-4OT enantiomer, pH 7.3, 30°C) [Pseudomonas putida]
kcat: 2890 s-1 for 2-oxo-4(E)-hexenedioate (D-4OT enantiomer, pH 7.3, 30°C) [Pseudomonas putida]; 2940 s-1 for 2-oxo-4(E)-hexenedioate (L-4OT enantiomer, pH 7.3, 30°C) [Pseudomonas putida]
kcat/KM: 29000 mM-1 s-1 for 2-oxo-4(E)-hexenedioate (L-4OT enantiomer, pH 7.3, 30°C) [Pseudomonas putida]; 32000 mM-1 s-1 for 2-oxo-4(E)-hexenedioate (D-4OT enantiomer, pH 7.3, 30°C) [Pseudomonas putida]
Function: metabolism (4-oxalocrotonate tautomerase is part of a set of inducible enzymes that converts aromatic hydrocarbons to intermediates in the Krebs cycle) [Pseudomonas putida]
Subunits: hexamer (the noncovalent structures of each 4OT enantiomer are similar, the predominant form of the enzyme is a hexameric complex of identical subunits) [Pseudomonas putida]
pH optimum: 7.3 (assay at) [Pseudomonas putida]
Temperature optimum: 30 °C (assay at) [Pseudomonas putida]
Names used: 4-oxalocrotonate tautomerase [Pseudomonas putida]; 4OT [Pseudomonas putida]; D-4-oxalocrotonate tautomerase [Pseudomonas putida]; L-4-oxalocrotonate tautomerase [Pseudomonas putida]

Wu, P.; Cisneros, G.A.; Hu, H.; Chaudret, R.; Hu, X.; Yang, W. Catalytic mechanism of 4-oxalocrotonate tautomerase: significances of protein-protein interactions on proton transfer pathways (2012), J. Phys. Chem. B, 116, 6889-6897.
Organisms: Pseudomonas putida
Reaction and mechanism: (2Z,4E)-2-hydroxyhexa-2,4-dienedioate = (3E)-2-oxohex-3-enedioate (catalytic reaction mechanism, detailed overview. Quantum mechanics/molecular mechanics simulation of proton transfer reaction and structure-function analysis, the ketonization mechanism in 4-OT depends on the enzymatic model used, detailed overview)
Natural substrates and products: 2-oxo-4-hexenedioate -> 2-oxo-3-hexenedioate (ketonization process via dienol intermediate 2-hydroxymuconate and with Pro1 as a general base, one-proton transfer mechanism)
Function: evolution (4-oxalocrotonate tautomerase is a member of the tautomerase superfamily); metabolism (4-oxalocrotonate tautomerase is an essential enzyme in the degradative metabolism pathway occurring in the Krebs cycle); physiological function (4-OT catalyzes the ketonization process of 2-oxo-4-hexenedioate to its conjugated isomer, 2-oxo-3-hexadienedioate, through the dienol intermediate 2-hydroxymuconate. This proton transfer process is an essential part of degradative metabolism pathway to convert various aromatic hydrocarbons into their corresponding intermediates in the Krebs cycle)
Subunits: hexamer (4-OT has an amino-terminal proline and a beta-alpha-beta fold, three structural models of 4-OT, overview)
Names used: 4-OT; 4-oxalocrotonate tautomerase

Almrud, J.J.; Dasgupta, R.; Czerwinski, R.M.; Kern, A.D.; Hackert, M.L.; Whitman, C.P. Kinetic and structural characterization of DmpI from Helicobacter pylori and Archaeoglobus fulgidus, two 4-oxalocrotonate tautomerase family members (2010), Bioorg. Chem., 38, 252-259.
Organisms: Archaeoglobus fulgidus, Helicobacter pylori
Protein: AF_0669 (O29588) [Archaeoglobus fulgidus]
Substrates and products: (2Z,4E)-2-hydroxyhexa-2,4-dienedioate -> (2E)-5-oxohex-2-enedioate [Archaeoglobus fulgidus]; (2Z,4E)-2-hydroxyhexa-2,4-dienedioate -> (2E)-5-oxohex-2-enedioic acid [Helicobacter pylori]; (2Z,4E)-2-hydroxyhexa-2,4-dienedioate -> (3E)-2-oxohex-3-enedioate [Helicobacter pylori, Archaeoglobus fulgidus]; 2-hydroxy-2,4-pentadienoate -> 2-oxo-4-pentenoate [Helicobacter pylori, Archaeoglobus fulgidus]; phenylenolpyruvate -> phenylpyruvate [Helicobacter pylori, Archaeoglobus fulgidus]
KM: 0.09 mM for phenylenolpyruvate (pH 7.3, 23°C) [Archaeoglobus fulgidus]; 0.09 mM for 2-hydroxy-2,4-pentadienoate (pH 7.3, 23°C) [Archaeoglobus fulgidus]; 0.11 mM for (2Z,4E)-2-hydroxyhexa-2,4-dienedioate (pH 7.3, 23°C, conversion to (3E)-2-oxohex-3-enedioate) [Helicobacter pylori]; 0.11 mM for (2Z,4E)-2-hydroxyhexa-2,4-dienedioate (pH 7.3, 23°C, conversion to compound 5) [Archaeoglobus fulgidus]; 0.135 mM for (2Z,4E)-2-hydroxyhexa-2,4-dienedioate (pH 7.3, 23°C, conversion to compound 5) [Helicobacter pylori]; 0.17 mM for (2Z,4E)-2-hydroxyhexa-2,4-dienedioate (pH 7.3, 23°C, conversion to (3E)-2-oxohex-3-enedioate) [Archaeoglobus fulgidus]; 0.19 mM for 2-hydroxy-2,4-pentadienoate (pH 7.3, 23°C) [Helicobacter pylori]; 0.23 mM for phenylenolpyruvate (pH 7.3, 23°C) [Helicobacter pylori]
kcat: 0.05 s-1 for (2Z,4E)-2-hydroxyhexa-2,4-dienedioate (pH 7.3, 23°C, conversion to compound 5) [Archaeoglobus fulgidus]; 0.1 s-1 for 2-hydroxy-2,4-pentadienoate (pH 7.3, 23°C) [Archaeoglobus fulgidus]; 0.2 s-1 for (2Z,4E)-2-hydroxyhexa-2,4-dienedioate (pH 7.3, 23°C, conversion to (3E)-2-oxohex-3-enedioate) [Archaeoglobus fulgidus]; 0.6 s-1 for (2Z,4E)-2-hydroxyhexa-2,4-dienedioate (pH 7.3, 23°C, conversion to (3E)-2-oxohex-3-enedioate) [Helicobacter pylori]; 0.6 s-1 for (2Z,4E)-2-hydroxyhexa-2,4-dienedioate (pH 7.3, 23°C, conversion to compound 5) [Helicobacter pylori]; 2.4 s-1 for phenylenolpyruvate (pH 7.3, 23°C) [Archaeoglobus fulgidus]; 2.5 s-1 for 2-hydroxy-2,4-pentadienoate (pH 7.3, 23°C) [Helicobacter pylori]; 2.6 s-1 for phenylenolpyruvate (pH 7.3, 23°C) [Helicobacter pylori]
kcat/KM: 0.45 mM-1 s-1 for (2Z,4E)-2-hydroxyhexa-2,4-dienedioate (pH 7.3, 23°C, conversion to compound 5) [Archaeoglobus fulgidus]; 1.1 mM-1 s-1 for 2-hydroxy-2,4-pentadienoate (pH 7.3, 23°C) [Archaeoglobus fulgidus]; 1.2 mM-1 s-1 for (2Z,4E)-2-hydroxyhexa-2,4-dienedioate (pH 7.3, 23°C, conversion to (3E)-2-oxohex-3-enedioate) [Archaeoglobus fulgidus]; 4.4 mM-1 s-1 for (2Z,4E)-2-hydroxyhexa-2,4-dienedioate (pH 7.3, 23°C, conversion to compound 5) [Helicobacter pylori]; 5.4 mM-1 s-1 for (2Z,4E)-2-hydroxyhexa-2,4-dienedioate (pH 7.3, 23°C, conversion to (3E)-2-oxohex-3-enedioate) [Helicobacter pylori]; 11 mM-1 s-1 for phenylenolpyruvate (pH 7.3, 23°C) [Helicobacter pylori]; 13 mM-1 s-1 for 2-hydroxy-2,4-pentadienoate (pH 7.3, 23°C) [Helicobacter pylori]; 27 mM-1 s-1 for phenylenolpyruvate (pH 7.3, 23°C) [Archaeoglobus fulgidus]
Subunits: hexamer (the betaalphabeta fold is conserved in the monomer) [Helicobacter pylori, Archaeoglobus fulgidus]
pH optimum: 7.3 (assay at) [Helicobacter pylori, Archaeoglobus fulgidus]
Temperature optimum: 23 °C (assay at) [Helicobacter pylori, Archaeoglobus fulgidus]
Crystal structure: crystals are grown from 20% dioxane and 50% 2-methyl-2,4-pentanediol, pH 6.0, vapor diffusion method [Archaeoglobus fulgidus]; crystals are grown from 28% polyethylene glycol 400, 200 mM CaCl2, 0.1 M HEPES buffer (pH 7.5), vapor diffusion method [Helicobacter pylori]
Names used: 4-oxalocrotonate tautomerase [Helicobacter pylori, Archaeoglobus fulgidus]; AfDmpI [Archaeoglobus fulgidus]; HpDmpI [Helicobacter pylori]

Terrell, C.R.; Burks, E.A.; Whitman, C.P.; Hoffman, D.W. Structural and kinetic characterization of two 4-oxalocrotonate tautomerases in Methylibium petroleiphilum strain PM1 (2013), Arch. Biochem. Biophys., 537, 113-124.
Organisms: Methylibium petroleiphilum
Protein: Mpe_A3323 (A2SL37)
Natural substrates and products: (2Z,4E)-2-hydroxyhexa-2,4-dienedioate -> (3E)-2-oxohex-3-enedioate
Substrates and products: 2-hydroxymuconate -> 2-oxo-3-hexenedioate; 5-(methyl)-2-hydroxymuconate -> 5-(methyl)-2-oxo-3-hexenedioate
KM: 0.06 mM for 2-hydroxymuconate (isoform 4-oxalocrotonate tautomerase II, in 10 mM potassium phosphate buffer, pH 7.3, at 24°C); 0.105 mM for 5-(methyl)-2-hydroxymuconate (isoform 4-oxalocrotonate tautomerase I, in 10 mM potassium phosphate buffer, pH 7.3, at 24°C); 0.14 mM for 2-hydroxymuconate (isoform 4-oxalocrotonate tautomerase I, in 10 mM potassium phosphate buffer, pH 7.3, at 24°C); 0.211 mM for 5-(methyl)-2-hydroxymuconate (isoform 4-oxalocrotonate tautomerase II, in 10 mM potassium phosphate buffer, pH 7.3, at 24°C)
kcat: 3.4 s-1 for 5-(methyl)-2-hydroxymuconate (isoform 4-oxalocrotonate tautomerase II, in 10 mM potassium phosphate buffer, pH 7.3, at 24°C); 18.5 s-1 for 2-hydroxymuconate (isoform 4-oxalocrotonate tautomerase II, in 10 mM potassium phosphate buffer, pH 7.3, at 24°C); 107 s-1 for 5-(methyl)-2-hydroxymuconate (isoform 4-oxalocrotonate tautomerase I, in 10 mM potassium phosphate buffer, pH 7.3, at 24°C); 4600 s-1 for 2-hydroxymuconate (isoform 4-oxalocrotonate tautomerase I, in 10 mM potassium phosphate buffer, pH 7.3, at 24°C)
kcat/KM: 16 mM-1 s-1 for 5-(methyl)-2-hydroxymuconate (isoform 4-oxalocrotonate tautomerase II, in 10 mM potassium phosphate buffer, pH 7.3, at 24°C); 310 mM-1 s-1 for 2-hydroxymuconate (isoform 4-oxalocrotonate tautomerase II, in 10 mM potassium phosphate buffer, pH 7.3, at 24°C); 1000 mM-1 s-1 for 5-(methyl)-2-hydroxymuconate (isoform 4-oxalocrotonate tautomerase I, in 10 mM potassium phosphate buffer, pH 7.3, at 24°C); 33000 mM-1 s-1 for 2-hydroxymuconate (isoform 4-oxalocrotonate tautomerase I, in 10 mM potassium phosphate buffer, pH 7.3, at 24°C)
Crystal structure: hanging drop vapor diffusion method, using 200 mM tri-ammonium citrate and 10% (w/v)polyethylene glycol (PEG) 3350
Cloning: expressed in Escherichia coli BL21(DE3) cells
Purification: DEAE-Sepharose column chromatography and SP-Sepharose column chromatography
Names used: 4-OT; 4-oxalocrotonate tautomerase I (isoform); 4-oxalocrotonate tautomerase II (isoform)

Burks, E.A.; Yan, W.; Johnson, W.H.; Li, W.; Schroeder, G.K.; Min, C.; Gerratana, B.; Zhang, Y.; Whitman, C.P. Kinetic, crystallographic, and mechanistic characterization of TomN: elucidation of a function for a 4-oxalocrotonate tautomerase homologue in the tomaymycin biosynthetic pathway (2011), Biochemistry, 50, 7600-7611.
Organisms: Pseudomonas putida
Natural substrates and products: (2Z,4E)-2-hydroxyhexa-2,4-dienedioate <=> (3E)-2-oxohex-3-enedioate
Substrates and products: (2E)-2-hydroxy-3-phenylprop-2-enoate -> 2-oxo-3-phenylpropanoate; (3E)-6-oxohept-3-enedioate -> 2-hydroxy-2,4-heptadiene-1,7-dioate; 2-hydroxy-2,4-heptadiene-1,7-dioate -> (3E)-2-oxohept-3-enedioate; 2-hydroxy-2,4-pentadienoate -> (3E)-2-oxopent-3-enoate; 2-hydroxymuconate <=> 2-oxo-3-hexenedioate; 2-oxopent-4-enoate -> 2-hydroxy-2,4-pentadienoate; 4-vinyl-2,3-dihydropyrrole-2-carboxylic acid <=> 4-ethylidene-3,4-dihydropyrrole-2-carboxylic acid
Inhibitors (-): 2-Oxo-3-pentynoate
KM: 0.18 mM for 2-hydroxymuconate (mutant enzyme P1A, in 10 mM potassium phosphate buffer, pH 7.3, at 22°C); 0.334 mM for (2E)-2-hydroxy-3-phenylprop-2-enoate (wild type enzyme, in 10 mM potassium phosphate buffer, pH 7.3, at 22°C); 0.44 mM for 2-hydroxymuconate (mutant enzyme R39A, in 10 mM potassium phosphate buffer, pH 7.3, at 22°C); 0.512 mM for 2-hydroxymuconate (wild type enzyme, in 10 mM potassium phosphate buffer, pH 7.3, at 22°C); 0.78 mM for 2-hydroxymuconate (mutant enzyme R61A, in 10 mM potassium phosphate buffer, pH 7.3, at 22°C); 1.05 mM for 2-hydroxymuconate (mutant enzyme R11A, in 10 mM potassium phosphate buffer, pH 7.3, at 22°C)
kcat: 0.2 s-1 for 2-hydroxymuconate (mutant enzyme R39A, in 10 mM potassium phosphate buffer, pH 7.3, at 22°C); 1.5 s-1 for 2-hydroxymuconate (mutant enzyme P1A, in 10 mM potassium phosphate buffer, pH 7.3, at 22°C); 14 s-1 for 2-hydroxymuconate (mutant enzyme R11A, in 10 mM potassium phosphate buffer, pH 7.3, at 22°C); 16 s-1 for (2E)-2-hydroxy-3-phenylprop-2-enoate (wild type enzyme, in 10 mM potassium phosphate buffer, pH 7.3, at 22°C); 360 s-1 for 2-hydroxymuconate (mutant enzyme R61A, in 10 mM potassium phosphate buffer, pH 7.3, at 22°C); 1850 s-1 for 2-hydroxymuconate (wild type enzyme, in 10 mM potassium phosphate buffer, pH 7.3, at 22°C)
kcat/KM: 0.45 mM-1 s-1 for 2-hydroxymuconate (mutant enzyme R39A, in 10 mM potassium phosphate buffer, pH 7.3, at 22°C); 8.3 mM-1 s-1 for 2-hydroxymuconate (mutant enzyme P1A, in 10 mM potassium phosphate buffer, pH 7.3, at 22°C); 13 mM-1 s-1 for 2-hydroxymuconate (mutant enzyme R11A, in 10 mM potassium phosphate buffer, pH 7.3, at 22°C); 48 mM-1 s-1 for (2E)-2-hydroxy-3-phenylprop-2-enoate (wild type enzyme, in 10 mM potassium phosphate buffer, pH 7.3, at 22°C); 460 mM-1 s-1 for 2-hydroxymuconate (mutant enzyme R61A, in 10 mM potassium phosphate buffer, pH 7.3, at 22°C); 3600 mM-1 s-1 for 2-hydroxymuconate (wild type enzyme, in 10 mM potassium phosphate buffer, pH 7.3, at 22°C)
Variants: P1A (the mutation results in 430fold decreases in kcat/Km compared to the wild type enzyme); R11A (the mutation results in 280fold decreases in kcat/Km compared to the wild type enzyme); R39A (the mutation results in 8000fold decreases in kcat/Km compared to the wild type enzyme); R61A (the mutation results in 8fold decreases in kcat/Km compared to the wild type enzyme)
Crystal structure: sitting drop vapor diffusion method, using 100 mM magnesium acetate/100 mM sodium acetate, 5%-21% (w/v) PEG 8000, pH 4.5, and 100 mM calcium acetate/100 mM sodium acetate, 1%-13% (w/v) PEG 4000, pH 4.5
Cloning: expressed in Escherichia coli BL21-Gold(DE3) cells
Purification: phenyl-Sepharose column chromatography and DEAE-Sepharose column chromatography
Names used: 4-OT; 4-oxalocrotonate tautomerase; TomN

Narancic, T.; Radivojevic, J.; Jovanovic, P.; Francuski, D.; Bigovic, M.; Maslak, V.; Savic, V.; Vasiljevic, B.; O'Connor, K.E.; Nikodinovic-Runic, J. Highly efficient Michael-type addition of acetaldehyde to beta-nitrostyrenes by whole resting cells of Escherichia coli expressing 4-oxalocrotonate tautomerase (2013), Biores. Technol., 142, 462-468.
Organisms: Pseudomonas putida
Natural substrates and products: (2Z,4E)-2-hydroxyhexa-2,4-dienedioate -> (3E)-2-oxohex-3-enedioate
Substrates and products: 2-chloro-beta-nitrostyrene + acetaldehyde -> 3-(2-chlorophenyl)-4-nitrobutanal (product: 51% yield); 4-chloro-beta-nitrostyrene + acetaldehyde -> 3-(4-chlorophenyl)-4-nitrobutanal (product: 38% yield); 4-fluoro-beta-nitrostyrene + acetaldehyde -> 3-(4-fluorophenyl)-4-nitrobutanal (product: 31% yield); beta-nitrostyrene + acetaldehyde -> 4-nitro-3-phenyl-butanal (product: 60% yield)
Subunits: x * 10000, SDS-PAGE
Molecular weight: 10000 Da (x * 10000, SDS-PAGE)
Cloning: expressed in Escherichia coli BL21(DE3) cells
Names used: 4-OT; 4-oxalocrotonate tautomerase; xylH

Miao, Y.; Geertsema, E.M.; Tepper, P.G.; Zandvoort, E.; Poelarends, G.J. Promiscuous catalysis of asymmetric Michael-type additions of linear aldehydes to beta-nitrostyrene by the proline-based enzyme 4-oxalocrotonate tautomerase (2013), ChemBioChem, 14, 191-194.
Organisms: Bacillus subtilis
Natural substrates and products: (2Z,4E)-2-hydroxyhexa-2,4-dienedioate -> (3E)-2-oxohex-3-enedioate
Substrates and products: acetaldehyde + [(Z)-2-nitroethenyl]benzene -> (3S)-4-nitro-3-phenylbutanal; butanal + [(Z)-2-nitroethenyl]benzene -> (2R,3S)-2-ethyl-4-nitro-3-phenylbutanal; heptanal + [(Z)-2-nitroethenyl]benzene -> (2R)-2-[(1S)-2-nitro-1-phenylethyl]heptanal; hexanal + [(Z)-2-nitroethenyl]benzene -> (2R)-2-[(1S)-2-nitro-1-phenylethyl]hexanal; octanal + [(Z)-2-nitroethenyl]benzene -> (2R)-2-[(1S)-2-nitro-1-phenylethyl]octanal; pentanal + [(Z)-2-nitroethenyl]benzene -> (2R)-2-[(1S)-2-nitro-1-phenylethyl]pentanal; propanal + [(Z)-2-nitroethenyl]benzene -> (2R,3S)-2-methyl-4-nitro-3-phenylbutanal
Names used: 4-OT; 4-oxalocrotonate tautomerase

Geertsema, E.M.; Miao, Y.; Tepper, P.G.; de Haan, P.; Zandvoort, E.; Poelarends, G.J. Biocatalytic Michael-type additions of acetaldehyde to nitroolefins with the proline-based enzyme 4-oxalocrotonate tautomerase yielding enantioenriched gamma-nitroaldehydes (2013), Chemistry, 19, 14407-14410.
Organisms: Escherichia coli
Natural substrates and products: (2Z,4E)-2-hydroxyhexa-2,4-dienedioate -> (3E)-2-oxohex-3-enedioate
Substrates and products: (1Z)-1-(nitromethylidene)-3a,4,5,6,7,7a-hexahydro-1H-indene + acetaldehyde -> [1-(nitromethyl)-1H-inden-1-yl]acetaldehyde; (1Z)-4-methyl-1-nitropent-1-ene + acetaldehyde -> 5-methyl-3-(nitromethyl)hexanal; 1-chloro-4-[(Z)-2-nitroethenyl]benzene + acetaldehyde -> 3-(4-chlorophenyl)-4-nitrobutanal; 1-fluoro-4-[(Z)-2-nitroethenyl]benzene + acetaldehyde -> 3-(4-fluorophenyl)-4-nitrobutanal; 2-(cyclopentyloxy)-1-methoxy-4-[(Z)-2-nitroethenyl]benzene + acetaldehyde -> 3-[3-(cyclopentyloxy)-4-methoxyphenyl]-4-nitrobutanal; 2-methoxy-5-[(Z)-2-nitroethenyl]phenol + acetaldehyde -> 3-(3-hydroxy-4-methoxyphenyl)-4-nitrobutanal; [(Z)-2-nitroethenyl]benzene + acetaldehyde -> 4-nitro-3-phenylbutanal
Names used: 4-OT; 4-oxalocrotonate tautomerase

Huddleston, J.P.; Burks, E.A.; Whitman, C.P. Identification and characterization of new family members in the tautomerase superfamily analysis and implications (2014), Arch. Biochem. Biophys., 564, 189-196 .
Organisms: Pseudomonas putida
Natural substrates and products: (2Z,4E)-2-hydroxyhexa-2,4-dienedioate <=> (3E)-2-oxohex-3-enedioate
Substrates and products: the enzyme also has a low level trans-3-chloroacrylic acid dehalogenase activity
Inhibitors (-): 2-Oxo-3-pentynoate (irreversible inhibition)
Names used: 4-OT; 4-oxalocrotonate tautomerase

Stack, T.M.M.; Li, W.; Johnson, W.H.; Zhang, Y.J.; Whitman, C.P. Inactivation of 4-oxalocrotonate tautomerase by 5-halo-2-hydroxy-2,4-pentadienoates (2018), Biochemistry, 57, 1012-1021 .
Organisms: Leptothrix cholodnii, Leptothrix cholodnii SP-6, Pseudomonas putida
Protein: xylH (Q01468) [Pseudomonas putida]
Natural substrates and products: (2Z,4E)-2-hydroxyhexa-2,4-dienedioate <=> (3E)-2-oxohex-3-enedioate [Leptothrix cholodnii, Pseudomonas putida, Leptothrix cholodnii SP-6]
Inhibitors (-): (2E,4Z)-2-bromo-5-hydroxyhexa-2,4-dienedioic acid [Leptothrix cholodnii, Pseudomonas putida]; (2E,4Z)-2-chloro-5-hydroxyhexa-2,4-dienedioic acid [Leptothrix cholodnii, Pseudomonas putida]; (2E,4Z)-2-fluoro-5-hydroxyhexa-2,4-dienedioic acid [Leptothrix cholodnii, Pseudomonas putida]; (2Z,4E)-5-bromo-2-hydroxypenta-2,4-dienoic acid [Leptothrix cholodnii, Pseudomonas putida]; (2Z,4E)-5-chloro-2-hydroxypenta-2,4-dienoic acid [Leptothrix cholodnii, Pseudomonas putida]; (2Z,4E)-5-fluoro-2-hydroxypenta-2,4-dienoic acid [Leptothrix cholodnii, Pseudomonas putida]; (3Z)-5-bromo-2-oxopent-3-enoic acid [Leptothrix cholodnii, Pseudomonas putida]; (3Z)-5-chloro-2-oxopent-3-enoic acid [Leptothrix cholodnii, Pseudomonas putida]; (3Z)-5-fluoro-2-oxopent-3-enoic acid [Leptothrix cholodnii, Pseudomonas putida]
Subunits: x * 6812, electrospray ionization mass spectrometry [Pseudomonas putida]
Names used: 4-OT [Leptothrix cholodnii, Pseudomonas putida]; 4-oxalocrotonate tautomerase [Leptothrix cholodnii, Pseudomonas putida]

Djokic, L.; Spasic, J.; Jeremic, S.; Vasiljevic, B.; Prodanovic, O.; Prodanovic, R.; Nikodinovic-Runic, J. Immobilization of Escherichia coli cells expressing 4-oxalocrotonate tautomerase for improved biotransformation of beta-nitrostyrene (2015), Bioprocess Biosyst. Eng., 38, 2389-2395 .
Organisms: Pseudomonas putida
Natural substrates and products: (2Z,4E)-2-hydroxyhexa-2,4-dienedioate <=> (3E)-2-oxohex-3-enedioate
Substrates and products: beta-nitrostyrene + acetaldehyde <=> 4-nitro-3-phenylbutanal
Cloning: expressed in Escherichia coli BL21(DE3) cells
Names used: 4-OT; 4-oxalocrotonate tautomerase; xylH

Poddar, H.; Rahimi, M.; Geertsema, E.M.; Thunnissen, A.M.; Poelarends, G.J. Evidence for the formation of an enamine species during aldol and Michael-type addition reactions promiscuously catalyzed by 4-oxalocrotonate tautomerase (2015), ChemBioChem, 16, 738-741 .
Organisms: Pseudomonas putida
Protein: xylH (Q01468)
Natural substrates and products: (2Z,4E)-2-hydroxyhexa-2,4-dienedioate <=> (3E)-2-oxohex-3-enedioate
Substrates and products: acetaldehyde + benzaldehyde <=> cinnamaldehyde
Inhibitors (-): 2-Oxo-3-pentynoate
Names used: 4-OT; 4-oxalocrotonate tautomerase

Baas, B.J.; Zandvoort, E.; Wasiel, A.A.; Poelarends, G.J. Demethionylation of Pro-1 variants of 4-oxalocrotonate tautomerase in Escherichia coli by co-expression with an engineered methionine aminopeptidase (2014), FEBS Open Bio, 4, 651-658 .
Organisms: Pseudomonas putida
Natural substrates and products: (2Z,4E)-2-hydroxyhexa-2,4-dienedioate <=> (3E)-2-oxohex-3-enedioate
KM: 0.05 mM for (2Z,4E)-2-hydroxyhexa-2,4-dienedioate (at pH 7.3 and 22°C)
kcat: 1330 s-1 for (2Z,4E)-2-hydroxyhexa-2,4-dienedioate (at pH 7.3 and 22°C)
kcat/KM: 26600 mM-1 s-1 for (2Z,4E)-2-hydroxyhexa-2,4-dienedioate (at pH 7.3 and 22°C)
Subunits: x * 6812, electrospray ionization mass spectrometry
Cloning: expressed in Escherichia coli BL21(DE3) cells
Names used: 4-OT; 4-oxalocrotonate tautomerase

Lazic, J.; Spasic, J.; Francuski, D.; Tokic-Vujosevic, Z.; Nikodinovic-Runic, J.; Maslak, V.; Djokic, L. Importance of N-terminal proline for the promiscuous activity of 4-oxalocrotonate tautomerase (4-OT) (2016), J. Serb. Chem. Soc., 81, 871-881 .
Organisms: Pseudomonas putida
Natural substrates and products: (2Z,4E)-2-hydroxyhexa-2,4-dienedioate <=> (3E)-2-oxohex-3-enedioate
Substrates and products: (E)-1-nitro-2-(2-thienyl)ethene + isobutanal -> 2,2-dimethyl-4-nitro-3-(thiophen-2-yl)butanal; beta-nitrostyrene + isobutanal -> 2,2-dimethyl-4-nitro-3-phenylbutanal; trans-p-chloro-beta-nitrostyrene + isobutanal -> 3-(4-chlorophenyl)-2,2-dimethyl-4-nitrobutanal
Cloning: expressed in Escherichia coli BL21(DE3) cells
Names used: 4-OT; 4-oxalocrotonate tautomerase

van der Meer, J.Y.; Poddar, H.; Baas, B.J.; Miao, Y.; Rahimi, M.; Kunzendorf, A.; van Merkerk, R.; Tepper, P.G.; Geertsema, E.M.; Thunnissen, A.M.; Quax, W.J.; Poelarends, G.J. Using mutability landscapes of a promiscuous tautomerase to guide the engineering of enantioselective Michaelases (2016), Nat. Commun., 7, 10911 .
Organisms: Pseudomonas putida
Protein: xylH (Q01468)
Natural substrates and products: (2Z,4E)-2-hydroxyhexa-2,4-dienedioate <=> (3E)-2-oxohex-3-enedioate; phenylenolpyruvate <=> phenylpyruvate
Substrates and products: acetaldehyde + (1Z)-4-methyl-1-nitropent-1-ene <=> 6-methyl-4-(nitromethyl)heptan-2-one; acetaldehyde + 1-chloro-4-[(E)-2-nitroethenyl]benzene <=> 4-(4-chlorophenyl)-5-nitropentan-2-one; acetaldehyde + 1-fluoro-4-[(E)-2-nitroethenyl]benzene <=> 4-(4-fluorophenyl)-5-nitropentan-2-one; acetaldehyde + 2-(cyclopentyloxy)-1-methoxy-4-[(E)-2-nitroethenyl]benzene <=> 4-[3-(cyclopentyloxy)-4-methoxyphenyl]-5-nitropentan-2-one; acetaldehyde + 2-methoxy-5-[(E)-2-nitroethenyl]phenol <=> 4-(3-hydroxy-4-methoxyphenyl)-5-nitropentan-2-one; acetaldehyde + 4-[(E)-2-nitroethenyl]phenol <=> 4-(4-hydroxyphenyl)-5-nitropentan-2-one; acetaldehyde + [(E)-2-nitroethenyl]benzene <=> 5-nitro-4-phenylpentan-2-one; butanal + [(E)-2-nitroethenyl]benzene <=> 3-ethyl-5-nitro-4-phenylpentan-2-one
Variants: A33D (the mutant shows highest enantioselectivity for the Michael-type addition of acetaldehyde to trans-beta nitrostyrene producing 4-nitro-3-phenylbutanal, compared to the wild type enzyme); A33E (the mutation significantly (4fold) improves the activity of the enzyme for the Michael-type addition of acetaldehyde to trans-beta nitrostyrene, compared to the wild type enzyme); H6M (the mutant has about 3fold increased specific activity compared with that of wild type enzyme); H6M/A33E/F50V (the mutation strongly enhances the activity for the Michael-type addition of butanal to trans-beta nitrostyrene, compared to the wild type enzyme); M45Y/F50A (the mutant enzyme displays low Michael-type addition activity compared to the wild type enzyme); R39E (the mutant shows highest enantioselectivity for the Michael-type addition of butanal to trans-beta nitrostyrene, producing 2-ethyl-4-nitro-3-phenylbutanal, compared to the wild type enzyme)
Crystal structure: mutant enzyme M45Y/F50A, sitting drop vapor diffusion method, using 0.2 M sodium formate, 0.1 M bis-tris propane pH 8.5 and 20% PEG 3350 (w/v)
Cloning: expressed in Escherichia coli BL21(DE3) cells
Names used: 4-OT; 4-oxalocrotonate tautomerase

Radivojevic, J.; Minovska, G.; Senerovic, L.; OConnor, K.; Jovanovic, P.; Savic, V.; Tokic-Vujosevic, Z.; Nikodinovic-Runic, J.; Maslak, V. Synthesis of gamma-nitroaldehydes containing quaternary carbon in the alpha-position using a 4-oxalocrotonate tautomerase whole-cell biocatalyst (2014), RSC Adv., 4, 60502-60510 .
Organisms: Pseudomonas putida
Natural substrates and products: (2Z,4E)-2-hydroxyhexa-2,4-dienedioate <=> (3E)-2-oxohex-3-enedioate
Substrates and products: (E)-2-(furan-2-yl)nitroethene + isobutanal -> 3-(furan-2-yl)-2,2-dimethyl-4-nitrobutanal; (E)-2-(thiophen-2-yl)nitroethene + isobutanal -> 2,2-dimethyl-4-nitro-3-(thiophen-2-yl)butanal; 3,4-(methylenedioxy)-beta-nitrostyrene + isobutanal -> (3E)-3-(2H-1,3-benzodioxol-5-yl)-2,2-dimethyl-4-nitrobut-3-enal; isobutanal + beta-nitrostyrene -> 2,2-dimethyl-4-nitro-3-phenylbutanal + 4-nitro-3-phenylbutanal; no activity with (E)-2-cyclohexyl-1-nitroethene; trans-p-chloro-beta-nitrostyrene + isobutanal -> 3-(4-chlorophenyl)-2,2-dimethyl-4-nitrobutanal
Cloning: expressed in Escherichia coli BL21(DE3) cells
Names used: 4-OT; 4-oxalocrotonate tautomerase

Diemen, P.M.V.; Leneghan, D.B.; Brian, I.J.; Miura, K.; Long, C.A.; Milicic, A.; Biswas, S.; Rollier, C.S.; Wyllie, D.H. The S. aureus 4-oxalocrotonate tautomerase SAR1376 enhances immune responses when fused to several antigens (2017), Sci. Rep., 7, 1745 .
Organisms: Staphylococcus aureus, Staphylococcus aureus MRSA252
Protein: SAR1376 (Q6GH41) [Staphylococcus aureus, Staphylococcus aureus MRSA252]
Natural substrates and products: (2Z,4E)-2-hydroxyhexa-2,4-dienedioate <=> (3E)-2-oxohex-3-enedioate [Staphylococcus aureus, Staphylococcus aureus MRSA252]
Variants: P1A (inactive) [Staphylococcus aureus]; R35A (the mutation disrupts catalysis and impairs protein multimerisation) [Staphylococcus aureus]; R35Q (the mutation disrupts catalysis and impairs protein multimerisation) [Staphylococcus aureus]
Cloning: expressed in Pichia pastoris [Staphylococcus aureus]
Names used: 4-OT [Staphylococcus aureus]; 4-oxalocrotonate tautomerase [Staphylococcus aureus]; SAR1376 [Staphylococcus aureus]